MNXR190966: Estrogen sulfotransferase

Reaction: adenosine 3',5'-bisphosphate (MNXM1103458) + H(+) (MNXM1) + estrone 3-sulfate (MNXM727399) = 3'-phosphoadenylyl sulfate (MNXM1104555) + estrone (MNXM734122)
Mass and charge balanced.
EC numbers: 2.8.2.15 (steroid sulfotransferase); 2.8.2.4 (estrone sulfotransferase)

The same reaction in each source database:
- BiGG ESTSULT (Estrogen sulfotransferase): H+ + Adenosine 3',5'-bisphosphate + Estrone 3-sulfate = 3'-Phosphoadenylyl sulfate + Estrone cytosol
- KEGG R02350 (3'-phosphoadenylylsulfate:estrone 3-sulfotransferase): 3'-Phosphoadenylyl sulfate + Estrone <=> Adenosine 3',5'-bisphosphate + Estrone 3-sulfate
- MetaCyc ESTRONE-SULFOTRANSFERASE-RXN: 3'-phosphoadenylyl-sulfate + estrone => adenosine 3',5'-bisphosphate + estrone 3-sulfate + H+
- Rhea 15973: estrone + 3'-phosphoadenylyl sulfate = estrone 3-sulfate + adenosine 3',5'-bisphosphate + H(+)
- SABIO-RK 2298: 3'-Phosphoadenylyl sulfate + Estrone = Adenosine 3',5'-bisphosphate + Estrone 3-sulfate
- ModelSEED rxn01690 (3'-Phosphoadenylylsulfate:estrone 3-sulfotransferase; 3'-phosphoadenylyl sulfate-estrone 3-sulfotransferase; 3'-phosphoadenylyl-sulfate:estrone 3-sulfotransferase; 3'-phosphoadenylylsulfate:oestrone sulfotransferase; R02350; estrogen sulfotransferase; estrogen sulphotransferase; estrone sulfotransferase; oestrogen sulphotransferase): 3-phosphoadenylylsulfate + Estrone = Adenosine 3-5-bisphosphate + H+ + Estrone 3-sulfate
- VMH ESTSULT: Phosphoadenosine phosphosulfate + estrone => h + adenosine 3,5-bismonophosphate(4-) + estrone 3-sulfate(1-)
